Reaction: a 1,2-diacyl-sn-glycero-3-phosphoethanolamine (MNXM1108118) + alpha-Kdo-(2->4)-alpha-Kdo-(2->6)-lipid A (E. coli) (MNXM730505) = a 1,2-diacyl-sn-glycerol (MNXM1108364) + 7-O-[2-aminoethoxy(hydroxy)phosphoryl]-alpha-Kdo-(2->4)-alpha-Kdo-(2->6)-lipid A (MNXM731246)
Mass and charge balanced.
Compounds:
- a 1,2-diacyl-sn-glycero-3-phosphoethanolamine (MNXM1108118; chebi:64612), C7H12NO8P*2, charge 0, SMILES [*]C(=O)OC[C@H](COP(=O)([O-])OCC[NH3+])OC([*])=O
- alpha-Kdo-(2->4)-alpha-Kdo-(2->6)-lipid A (E. coli) (MNXM730505; chebi:58540), C110H196N2O39P2, charge -6, SMILES CCCCCCCCCCCCCC(=O)O[C@H](CCCCCCCCCCC)CC(=O)O[C@@H]1[C@@H](NC(=O)C[C@@H](CCCCCCCCCCC)OC(=O)CCCCCCCCCCC)[C@H](OC[C@H]2O[C@H](OP(=O)([O-])[O-])[C@H](NC(=O)C[C@H](O)CCCCCCCCCCC)[C@@H](OC(=O)C[C@H](O)CCCCCCCCCCC)[C@@H]2O)O[C@H](CO[C@]2(C(=O)[O-])C[C@@H](O[C@]3(C(=O)[O-])C[C@@H](O)[C@@H](O)[C@@H]([C@H](O)CO)O3)[C@@H](O)[C@@H]([C@H](O)CO)O2)[C@H]1OP(=O)([O-])[O-]
- a 1,2-diacyl-sn-glycerol (MNXM1108364; chebi:17815), C5H6O5*2, charge 0, SMILES [*]C(=O)OC[C@H](CO)OC([*])=O
- 7-O-[2-aminoethoxy(hydroxy)phosphoryl]-alpha-Kdo-(2->4)-alpha-Kdo-(2->6)-lipid A (MNXM731246; chebi:60085), C112H202N3O42P3, charge -6, SMILES CCCCCCCCCCCCCC(=O)O[C@H](CCCCCCCCCCC)CC(=O)O[C@@H]1[C@@H](NC(=O)C[C@@H](CCCCCCCCCCC)OC(=O)CCCCCCCCCCC)[C@H](OC[C@H]2O[C@H](OP(=O)([O-])[O-])[C@H](NC(=O)C[C@H](O)CCCCCCCCCCC)[C@@H](OC(=O)C[C@H](O)CCCCCCCCCCC)[C@@H]2O)O[C@H](CO[C@]2(C(=O)[O-])C[C@@H](O[C@]3(C(=O)[O-])C[C@@H](O)[C@@H](O)[C@@H]([C@@H](CO)OP(=O)([O-])OCC[NH3+])O3)[C@@H](O)[C@@H]([C@H](O)CO)O2)[C@H]1OP(=O)([O-])[O-]

The same reaction in each source database:
- Rhea: alpha-Kdo-(2->4)-alpha-Kdo-(2->6)-lipid A (E. coli) + a 1,2-diacyl-sn-glycero-3-phosphoethanolamine = 7-O-[2-aminoethoxy(hydroxy)phosphoryl]-alpha-Kdo-(2->4)-alpha-Kdo-(2->6)-lipid A + a 1,2-diacyl-sn-glycerol

Names: Kdo2-lipid A phosphoethanolamine 7''-transferase
EC numbers: 2.7.8.42 (Kdo2-lipid A phosphoethanolamine 7''-transferase)
Source identifiers: Rhea 24698
MetaNetX MNXR166366
